Vmn1r18 (MGI:MGI:2159462)
Organism: Mus musculus
Type: Gene Ontology causal activity model

Annotated activities:
- Vmn1r18 acts causally upstream of or within response to pheromone [sequence similarity: PMID 11802169]
- Vmn1r18 has pheromone binding [sequence similarity: PMID 11802169]
- Vmn1r18 has pheromone receptor activity [sequence similarity: PMID 11802169]
Other statements:
- Vmn1r18 (located in plasma membrane) [sequence similarity: PMID 11802169]